Regulon: NadR regulon
Species: Erwinia carotovora subsp. atroseptica SCRI1043
Database: RegPrecise 3
Biological process: NAD biosynthesis
Effector: NAD
Regulator family: NadR
Regulator locus tag: ECA0463
Regulog: NadR - Enterobacteriales
Regulator type: Transcription factor
Regulation mode: repressor
Size: 3 genes in 2 operons
Method: comparative genomics reconstruction; positions are relative to the first gene's start codon

Regulated operons:
Operon nadA-pnuC
  Site: TGTTTAGGATAAAAAACT at -81 (score 5.7)
  nadA (ECA1378): Quinolinate synthetase (EC 4.1.99.-)
  pnuC (ECA1379): Ribosyl nicotinamide transporter, PnuC-like
Operon nadR
  Site: TGTTTAGTAGGCTAAACA at -31 (score 5.6)
  nadR (ECA0463): NadR transcriptional regulator / Nicotinamide-nucleotide adenylyltransferase, NadR family (EC 2.7.7.1) / Ribosylnicotinamide kinase (EC 2.7.1.22)
